4-Hydroxy-3-polyprenylbenzoate (cpd12785) in ModelSEED biochemistry

formula C17H21O3, charge -1, mass 273.0

KEGG C05848

Formed in:
- 2-Polyprenylphenol <=> 4-Hydroxy-3-polyprenylbenzoate (rxn06830)
- 4-Hydroxybenzoate [outside] + Polyprenyl diphosphate [inside] <=> PPi [inside] + H+ [inside] + 4-Hydroxy-3-polyprenylbenzoate [outside] (rxn06833, EC 2.5.1.39)
- CO2 + 2-Polyprenylphenol <=> H+ + 4-Hydroxy-3-polyprenylbenzoate (rxn11642, EC 4.1.1.-)
- 4-Hydroxybenzoate + Polyprenyl diphosphate <=> PPi + H+ + 4-Hydroxy-3-polyprenylbenzoate (rxn11643, EC 2.5.1.-, 2.5.1.39)
Consumed in:
- O2 + 4-Hydroxy-3-polyprenylbenzoate <=> 3-Polyprenyl-4,5-dihydroxybenzoate (rxn15781)
- H2O + 4-Hydroxy-3-polyprenylbenzoate <=> 2 H+ + 3-Polyprenyl-4,5-dihydroxybenzoate (rxn32955)